Acrolein (part 18 of 29)
Homo sapiens, Comparative Toxicogenomics Database, MeSH D000171

- [Acrolein co-treated with methacrylaldehyde co-treated with alpha-pinene co-treated with Ozone] results in increased oxidation of PATJ mRNA (PMID 32699268)
- [Air Pollutants results in increased abundance of [Acrolein co-treated with methacrylaldehyde co-treated with alpha-pinene co-treated with Ozone]] which results in increased oxidation of PATJ mRNA (PMID 32699268)
- [Acrolein co-treated with methacrylaldehyde co-treated with alpha-pinene co-treated with Ozone] results in increased oxidation of PAWR mRNA (PMID 32699268)
- [Air Pollutants results in increased abundance of [Acrolein co-treated with methacrylaldehyde co-treated with alpha-pinene co-treated with Ozone]] which results in increased oxidation of PAWR mRNA (PMID 32699268)
- [Acrolein co-treated with methacrylaldehyde co-treated with alpha-pinene co-treated with Ozone] results in increased oxidation of PBXIP1 mRNA (PMID 32699268)
- [Air Pollutants results in increased abundance of [Acrolein co-treated with methacrylaldehyde co-treated with alpha-pinene co-treated with Ozone]] which results in increased oxidation of PBXIP1 mRNA (PMID 32699268)
- [Acrolein co-treated with methacrylaldehyde co-treated with alpha-pinene co-treated with Ozone] results in increased expression of PC mRNA (PMID 32699268)
- [Air Pollutants results in increased abundance of [Acrolein co-treated with methacrylaldehyde co-treated with alpha-pinene co-treated with Ozone]] which results in increased expression of PC mRNA (PMID 32699268)
- [Acrolein co-treated with methacrylaldehyde co-treated with alpha-pinene co-treated with Ozone] results in increased expression of PCBP4 mRNA (PMID 32699268)
- [Air Pollutants results in increased abundance of [Acrolein co-treated with methacrylaldehyde co-treated with alpha-pinene co-treated with Ozone]] which results in increased expression of PCBP4 mRNA (PMID 32699268)
- [Acrolein co-treated with methacrylaldehyde co-treated with alpha-pinene co-treated with Ozone] results in increased oxidation of PCCA mRNA (PMID 32699268)
- [Air Pollutants results in increased abundance of [Acrolein co-treated with methacrylaldehyde co-treated with alpha-pinene co-treated with Ozone]] which results in increased oxidation of PCCA mRNA (PMID 32699268)
- [Acrolein co-treated with methacrylaldehyde co-treated with alpha-pinene co-treated with Ozone] results in increased oxidation of PCCB mRNA (PMID 32699268)
- [Air Pollutants results in increased abundance of [Acrolein co-treated with methacrylaldehyde co-treated with alpha-pinene co-treated with Ozone]] which results in increased oxidation of PCCB mRNA (PMID 32699268)
- [Acrolein co-treated with methacrylaldehyde co-treated with alpha-pinene co-treated with Ozone] results in increased expression of PCDH18 mRNA (PMID 32699268)
- [Air Pollutants results in increased abundance of [Acrolein co-treated with methacrylaldehyde co-treated with alpha-pinene co-treated with Ozone]] which results in increased expression of PCDH18 mRNA (PMID 32699268)
- [Acrolein co-treated with methacrylaldehyde co-treated with alpha-pinene co-treated with Ozone] results in decreased expression of PCF11 mRNA (PMID 32699268)
- [Air Pollutants results in increased abundance of [Acrolein co-treated with methacrylaldehyde co-treated with alpha-pinene co-treated with Ozone]] which results in decreased expression of PCF11 mRNA (PMID 32699268)
- [Acrolein co-treated with methacrylaldehyde co-treated with alpha-pinene co-treated with Ozone] results in increased oxidation of PCNT mRNA (PMID 32699268)
- [Air Pollutants results in increased abundance of [Acrolein co-treated with methacrylaldehyde co-treated with alpha-pinene co-treated with Ozone]] which results in increased oxidation of PCNT mRNA (PMID 32699268)
- [Acrolein co-treated with methacrylaldehyde co-treated with alpha-pinene co-treated with Ozone] results in increased oxidation of PCYOX1L mRNA (PMID 32699268)
- [Air Pollutants results in increased abundance of [Acrolein co-treated with methacrylaldehyde co-treated with alpha-pinene co-treated with Ozone]] which results in increased oxidation of PCYOX1L mRNA (PMID 32699268)
- [Acrolein co-treated with methacrylaldehyde co-treated with alpha-pinene co-treated with Ozone] results in increased expression of PDCD6IP mRNA (PMID 32699268)
- [Air Pollutants results in increased abundance of [Acrolein co-treated with methacrylaldehyde co-treated with alpha-pinene co-treated with Ozone]] which results in increased expression of PDCD6IP mRNA (PMID 32699268)
- [Acrolein co-treated with methacrylaldehyde co-treated with alpha-pinene co-treated with Ozone] results in increased oxidation of PDE4D mRNA (PMID 32699268)
- [Air Pollutants results in increased abundance of [Acrolein co-treated with methacrylaldehyde co-treated with alpha-pinene co-treated with Ozone]] which results in increased oxidation of PDE4D mRNA (PMID 32699268)
- [Acrolein co-treated with methacrylaldehyde co-treated with alpha-pinene co-treated with Ozone] results in decreased expression of PDE8A mRNA (PMID 32699268)
- [Air Pollutants results in increased abundance of [Acrolein co-treated with methacrylaldehyde co-treated with alpha-pinene co-treated with Ozone]] which results in decreased expression of PDE8A mRNA (PMID 32699268)
- [Acrolein co-treated with methacrylaldehyde co-treated with Ozone] results in increased expression of PDIA5 mRNA (PMID 32845096)
- [Acrolein co-treated with methacrylaldehyde co-treated with alpha-pinene co-treated with Ozone] results in increased oxidation of PDK2 mRNA (PMID 32699268)
- [Air Pollutants results in increased abundance of [Acrolein co-treated with methacrylaldehyde co-treated with alpha-pinene co-treated with Ozone]] which results in increased oxidation of PDK2 mRNA (PMID 32699268)
- [Acrolein co-treated with methacrylaldehyde co-treated with alpha-pinene co-treated with Ozone] results in increased expression of PDK3 mRNA (PMID 32699268)
- [Air Pollutants results in increased abundance of [Acrolein co-treated with methacrylaldehyde co-treated with alpha-pinene co-treated with Ozone]] which results in increased expression of PDK3 mRNA (PMID 32699268)
- [Acrolein co-treated with methacrylaldehyde co-treated with alpha-pinene co-treated with Ozone] affects the expression of PDLIM2 mRNA (PMID 32699268)
- [Air Pollutants results in increased abundance of [Acrolein co-treated with methacrylaldehyde co-treated with alpha-pinene co-treated with Ozone]] which affects the expression of PDLIM2 mRNA (PMID 32699268)
- [Acrolein co-treated with methacrylaldehyde co-treated with alpha-pinene co-treated with Ozone] results in increased oxidation of PDLIM5 mRNA (PMID 32699268)
- [Air Pollutants results in increased abundance of [Acrolein co-treated with methacrylaldehyde co-treated with alpha-pinene co-treated with Ozone]] which results in increased oxidation of PDLIM5 mRNA (PMID 32699268)
- [Acrolein co-treated with methacrylaldehyde co-treated with alpha-pinene co-treated with Ozone] results in increased oxidation of PDPK1 mRNA (PMID 32699268)
- [Acrolein co-treated with methacrylaldehyde co-treated with Ozone] results in increased oxidation of PDPK1 mRNA (PMID 32845096)
- [Air Pollutants results in increased abundance of [Acrolein co-treated with methacrylaldehyde co-treated with alpha-pinene co-treated with Ozone]] which results in increased oxidation of PDPK1 mRNA (PMID 32699268)
- [Acrolein co-treated with methacrylaldehyde co-treated with alpha-pinene co-treated with Ozone] results in decreased expression of PDPR mRNA (PMID 32699268)
- [Air Pollutants results in increased abundance of [Acrolein co-treated with methacrylaldehyde co-treated with alpha-pinene co-treated with Ozone]] which results in decreased expression of PDPR mRNA (PMID 32699268)
- [Acrolein co-treated with methacrylaldehyde co-treated with alpha-pinene co-treated with Ozone] results in increased oxidation of PDXDC1 mRNA (PMID 32699268)
- [Air Pollutants results in increased abundance of [Acrolein co-treated with methacrylaldehyde co-treated with alpha-pinene co-treated with Ozone]] which results in increased oxidation of PDXDC1 mRNA (PMID 32699268)
- [Acrolein co-treated with methacrylaldehyde co-treated with alpha-pinene co-treated with Ozone] results in decreased expression of PEAR1 mRNA (PMID 32699268)
- [Air Pollutants results in increased abundance of [Acrolein co-treated with methacrylaldehyde co-treated with alpha-pinene co-treated with Ozone]] which results in decreased expression of PEAR1 mRNA (PMID 32699268)
- [Acrolein co-treated with methacrylaldehyde co-treated with alpha-pinene co-treated with Ozone] results in increased oxidation of PEG10 mRNA (PMID 32699268)
- [Air Pollutants results in increased abundance of [Acrolein co-treated with methacrylaldehyde co-treated with alpha-pinene co-treated with Ozone]] which results in increased oxidation of PEG10 mRNA (PMID 32699268)
- [Acrolein co-treated with methacrylaldehyde co-treated with alpha-pinene co-treated with Ozone] results in increased expression of PEG13 mRNA (PMID 32699268)
- [Acrolein co-treated with methacrylaldehyde co-treated with Ozone] results in increased expression of PEG13 mRNA (PMID 32845096)
- [Air Pollutants results in increased abundance of [Acrolein co-treated with methacrylaldehyde co-treated with alpha-pinene co-treated with Ozone]] which results in increased expression of PEG13 mRNA (PMID 32699268)
- [Acrolein co-treated with methacrylaldehyde co-treated with alpha-pinene co-treated with Ozone] results in increased oxidation of PEPD mRNA (PMID 32699268)
- [Air Pollutants results in increased abundance of [Acrolein co-treated with methacrylaldehyde co-treated with alpha-pinene co-treated with Ozone]] which results in increased oxidation of PEPD mRNA (PMID 32699268)
- [Acrolein co-treated with methacrylaldehyde co-treated with alpha-pinene co-treated with Ozone] results in increased oxidation of PEX1 mRNA (PMID 32699268)
- [Air Pollutants results in increased abundance of [Acrolein co-treated with methacrylaldehyde co-treated with alpha-pinene co-treated with Ozone]] which results in increased oxidation of PEX1 mRNA (PMID 32699268)
- [Acrolein co-treated with methacrylaldehyde co-treated with alpha-pinene co-treated with Ozone] results in decreased expression of PEX26 mRNA (PMID 32699268)
- [Air Pollutants results in increased abundance of [Acrolein co-treated with methacrylaldehyde co-treated with alpha-pinene co-treated with Ozone]] which results in decreased expression of PEX26 mRNA (PMID 32699268)
- [Acrolein co-treated with methacrylaldehyde co-treated with alpha-pinene co-treated with Ozone] results in increased oxidation of PFDN1 mRNA (PMID 32699268)
- [Air Pollutants results in increased abundance of [Acrolein co-treated with methacrylaldehyde co-treated with alpha-pinene co-treated with Ozone]] which results in increased oxidation of PFDN1 mRNA (PMID 32699268)
- [Acrolein co-treated with methacrylaldehyde co-treated with alpha-pinene co-treated with Ozone] results in decreased expression of PFKFB3 mRNA (PMID 32699268)
- [Air Pollutants results in increased abundance of [Acrolein co-treated with methacrylaldehyde co-treated with alpha-pinene co-treated with Ozone]] which results in decreased expression of PFKFB3 mRNA (PMID 32699268)
- [Acrolein co-treated with methacrylaldehyde co-treated with alpha-pinene co-treated with Ozone] results in increased oxidation of PFKM mRNA (PMID 32699268)
- [Acrolein co-treated with methacrylaldehyde co-treated with Ozone] results in increased oxidation of PFKM mRNA (PMID 32845096)
- [Air Pollutants results in increased abundance of [Acrolein co-treated with methacrylaldehyde co-treated with alpha-pinene co-treated with Ozone]] which results in increased oxidation of PFKM mRNA (PMID 32699268)
- [Acrolein co-treated with methacrylaldehyde co-treated with alpha-pinene co-treated with Ozone] results in increased oxidation of PGAP3 mRNA (PMID 32699268)
- [Air Pollutants results in increased abundance of [Acrolein co-treated with methacrylaldehyde co-treated with alpha-pinene co-treated with Ozone]] which results in increased oxidation of PGAP3 mRNA (PMID 32699268)
- [Acrolein co-treated with methacrylaldehyde co-treated with alpha-pinene co-treated with Ozone] results in increased oxidation of PHB2 mRNA (PMID 32699268)
- [Air Pollutants results in increased abundance of [Acrolein co-treated with methacrylaldehyde co-treated with alpha-pinene co-treated with Ozone]] which results in increased oxidation of PHB2 mRNA (PMID 32699268)
- [Acrolein co-treated with methacrylaldehyde co-treated with alpha-pinene co-treated with Ozone] results in decreased expression of and results in increased oxidation of PHF11 mRNA (PMID 32699268)
- [Air Pollutants results in increased abundance of [Acrolein co-treated with methacrylaldehyde co-treated with alpha-pinene co-treated with Ozone]] which results in decreased expression of and results in increased oxidation of PHF11 mRNA (PMID 32699268)
- [Acrolein co-treated with methacrylaldehyde co-treated with alpha-pinene co-treated with Ozone] results in decreased expression of PHF14 mRNA (PMID 32699268)
- [Air Pollutants results in increased abundance of [Acrolein co-treated with methacrylaldehyde co-treated with alpha-pinene co-treated with Ozone]] which results in decreased expression of PHF14 mRNA (PMID 32699268)
- [Acrolein co-treated with methacrylaldehyde co-treated with alpha-pinene co-treated with Ozone] results in increased oxidation of PHF19 mRNA (PMID 32699268)
- [Air Pollutants results in increased abundance of [Acrolein co-treated with methacrylaldehyde co-treated with alpha-pinene co-treated with Ozone]] which results in increased oxidation of PHF19 mRNA (PMID 32699268)
- [Acrolein co-treated with methacrylaldehyde co-treated with alpha-pinene co-treated with Ozone] results in increased oxidation of PHGDH mRNA (PMID 32699268)
- [Air Pollutants results in increased abundance of [Acrolein co-treated with methacrylaldehyde co-treated with alpha-pinene co-treated with Ozone]] which results in increased oxidation of PHGDH mRNA (PMID 32699268)
- [Acrolein co-treated with methacrylaldehyde co-treated with alpha-pinene co-treated with Ozone] results in decreased expression of PHKA1 mRNA (PMID 32699268)
- [Air Pollutants results in increased abundance of [Acrolein co-treated with methacrylaldehyde co-treated with alpha-pinene co-treated with Ozone]] which results in decreased expression of PHKA1 mRNA (PMID 32699268)
- [Acrolein co-treated with methacrylaldehyde co-treated with alpha-pinene co-treated with Ozone] results in increased expression of PHLDB1 mRNA (PMID 32699268)
- [Air Pollutants results in increased abundance of [Acrolein co-treated with methacrylaldehyde co-treated with alpha-pinene co-treated with Ozone]] which results in increased expression of PHLDB1 mRNA (PMID 32699268)
- [Acrolein co-treated with methacrylaldehyde co-treated with alpha-pinene co-treated with Ozone] affects the expression of and affects the oxidation of PHRF1 mRNA (PMID 32699268)
- [Air Pollutants results in increased abundance of [Acrolein co-treated with methacrylaldehyde co-treated with alpha-pinene co-treated with Ozone]] which affects the expression of and affects the oxidation of PHRF1 mRNA (PMID 32699268)
- [Acrolein co-treated with methacrylaldehyde co-treated with alpha-pinene co-treated with Ozone] results in increased oxidation of PIAS3 mRNA (PMID 32699268)
- [Air Pollutants results in increased abundance of [Acrolein co-treated with methacrylaldehyde co-treated with alpha-pinene co-treated with Ozone]] which results in increased oxidation of PIAS3 mRNA (PMID 32699268)
- [Acrolein co-treated with methacrylaldehyde co-treated with alpha-pinene co-treated with Ozone] results in increased oxidation of PIGC mRNA (PMID 32699268)
- [Air Pollutants results in increased abundance of [Acrolein co-treated with methacrylaldehyde co-treated with alpha-pinene co-treated with Ozone]] which results in increased oxidation of PIGC mRNA (PMID 32699268)
- [Acrolein co-treated with methacrylaldehyde co-treated with alpha-pinene co-treated with Ozone] results in decreased expression of and results in increased oxidation of PIGN mRNA (PMID 32699268)
- [Air Pollutants results in increased abundance of [Acrolein co-treated with methacrylaldehyde co-treated with alpha-pinene co-treated with Ozone]] which results in decreased expression of and results in increased oxidation of PIGN mRNA (PMID 32699268)
- [Acrolein co-treated with methacrylaldehyde co-treated with alpha-pinene co-treated with Ozone] results in increased expression of PIGU mRNA (PMID 32699268)
- [Air Pollutants results in increased abundance of [Acrolein co-treated with methacrylaldehyde co-treated with alpha-pinene co-treated with Ozone]] which results in increased expression of PIGU mRNA (PMID 32699268)
- [Acrolein co-treated with methacrylaldehyde co-treated with alpha-pinene co-treated with Ozone] results in increased oxidation of PIK3R2 mRNA (PMID 32699268)
- [Air Pollutants results in increased abundance of [Acrolein co-treated with methacrylaldehyde co-treated with alpha-pinene co-treated with Ozone]] which results in increased oxidation of PIK3R2 mRNA (PMID 32699268)
- [Acrolein co-treated with methacrylaldehyde co-treated with alpha-pinene co-treated with Ozone] results in increased expression of PILRB mRNA (PMID 32699268)
- [Acrolein co-treated with methacrylaldehyde co-treated with Ozone] results in increased expression of PILRB mRNA (PMID 32845096)
- [Air Pollutants results in increased abundance of [Acrolein co-treated with methacrylaldehyde co-treated with alpha-pinene co-treated with Ozone]] which results in increased expression of PILRB mRNA (PMID 32699268)
- [Acrolein co-treated with methacrylaldehyde co-treated with alpha-pinene co-treated with Ozone] results in increased oxidation of PIMREG mRNA (PMID 32699268)
- [Air Pollutants results in increased abundance of [Acrolein co-treated with methacrylaldehyde co-treated with alpha-pinene co-treated with Ozone]] which results in increased oxidation of PIMREG mRNA (PMID 32699268)
- [Acrolein co-treated with methacrylaldehyde co-treated with alpha-pinene co-treated with Ozone] results in increased oxidation of PIN1 mRNA (PMID 32699268)
- [Air Pollutants results in increased abundance of [Acrolein co-treated with methacrylaldehyde co-treated with alpha-pinene co-treated with Ozone]] which results in increased oxidation of PIN1 mRNA (PMID 32699268)
- [Acrolein co-treated with methacrylaldehyde co-treated with alpha-pinene co-treated with Ozone] results in increased oxidation of PIR mRNA (PMID 32699268)
- [Air Pollutants results in increased abundance of [Acrolein co-treated with methacrylaldehyde co-treated with alpha-pinene co-treated with Ozone]] which results in increased oxidation of PIR mRNA (PMID 32699268)
- [Acrolein co-treated with methacrylaldehyde co-treated with Ozone] results in increased expression of PISD mRNA (PMID 32845096)
- [Acrolein co-treated with methacrylaldehyde co-treated with alpha-pinene co-treated with Ozone] results in increased oxidation of PITPNB mRNA (PMID 32699268)
- [Air Pollutants results in increased abundance of [Acrolein co-treated with methacrylaldehyde co-treated with alpha-pinene co-treated with Ozone]] which results in increased oxidation of PITPNB mRNA (PMID 32699268)
- [Acrolein co-treated with methacrylaldehyde co-treated with alpha-pinene co-treated with Ozone] results in increased expression of PITPNM1 mRNA (PMID 32699268)
- [Air Pollutants results in increased abundance of [Acrolein co-treated with methacrylaldehyde co-treated with alpha-pinene co-treated with Ozone]] which results in increased expression of PITPNM1 mRNA (PMID 32699268)
- [Acrolein co-treated with methacrylaldehyde co-treated with Ozone] results in increased oxidation of PJA2 mRNA (PMID 32845096)
- [Acrolein co-treated with methacrylaldehyde co-treated with alpha-pinene co-treated with Ozone] results in increased oxidation of PKD2 mRNA (PMID 32699268)
- [Acrolein co-treated with methacrylaldehyde co-treated with Ozone] results in increased oxidation of PKD2 mRNA (PMID 32845096)
- [Air Pollutants results in increased abundance of [Acrolein co-treated with methacrylaldehyde co-treated with alpha-pinene co-treated with Ozone]] which results in increased oxidation of PKD2 mRNA (PMID 32699268)
- [Acrolein co-treated with methacrylaldehyde co-treated with alpha-pinene co-treated with Ozone] results in increased expression of PKM mRNA (PMID 32699268)
- [Air Pollutants results in increased abundance of [Acrolein co-treated with methacrylaldehyde co-treated with alpha-pinene co-treated with Ozone]] which results in increased expression of PKM mRNA (PMID 32699268)
- [Acrolein co-treated with methacrylaldehyde co-treated with alpha-pinene co-treated with Ozone] results in increased expression of PKP4 mRNA (PMID 32699268)
- [Acrolein co-treated with methacrylaldehyde co-treated with Ozone] results in increased expression of PKP4 mRNA (PMID 32845096)
- [Air Pollutants results in increased abundance of [Acrolein co-treated with methacrylaldehyde co-treated with alpha-pinene co-treated with Ozone]] which results in increased expression of PKP4 mRNA (PMID 32699268)
- [Acrolein co-treated with methacrylaldehyde co-treated with alpha-pinene co-treated with Ozone] results in increased oxidation of PLCB3 mRNA (PMID 32699268)
- [Air Pollutants results in increased abundance of [Acrolein co-treated with methacrylaldehyde co-treated with alpha-pinene co-treated with Ozone]] which results in increased oxidation of PLCB3 mRNA (PMID 32699268)
- [Acrolein co-treated with methacrylaldehyde co-treated with alpha-pinene co-treated with Ozone] results in decreased expression of PLEC mRNA (PMID 32699268)
- [Air Pollutants results in increased abundance of [Acrolein co-treated with methacrylaldehyde co-treated with alpha-pinene co-treated with Ozone]] which results in decreased expression of PLEC mRNA (PMID 32699268)
- [Acrolein co-treated with methacrylaldehyde co-treated with alpha-pinene co-treated with Ozone] results in increased expression of PLEKHG4 mRNA (PMID 32699268)
- [Air Pollutants results in increased abundance of [Acrolein co-treated with methacrylaldehyde co-treated with alpha-pinene co-treated with Ozone]] which results in increased expression of PLEKHG4 mRNA (PMID 32699268)
- [Acrolein co-treated with methacrylaldehyde co-treated with alpha-pinene co-treated with Ozone] results in decreased expression of and results in increased oxidation of PLEKHG5 mRNA (PMID 32699268)
- [Acrolein co-treated with methacrylaldehyde co-treated with Ozone] results in decreased expression of PLEKHG5 mRNA (PMID 32845096)
- [Air Pollutants results in increased abundance of [Acrolein co-treated with methacrylaldehyde co-treated with alpha-pinene co-treated with Ozone]] which results in decreased expression of and results in increased oxidation of PLEKHG5 mRNA (PMID 32699268)
- [Acrolein co-treated with methacrylaldehyde co-treated with alpha-pinene co-treated with Ozone] results in increased oxidation of PLEKHJ1 mRNA (PMID 32699268)
- [Air Pollutants results in increased abundance of [Acrolein co-treated with methacrylaldehyde co-treated with alpha-pinene co-treated with Ozone]] which results in increased oxidation of PLEKHJ1 mRNA (PMID 32699268)
- [Acrolein co-treated with methacrylaldehyde co-treated with alpha-pinene co-treated with Ozone] results in increased oxidation of PLIN3 mRNA (PMID 32699268)
- [Air Pollutants results in increased abundance of [Acrolein co-treated with methacrylaldehyde co-treated with alpha-pinene co-treated with Ozone]] which results in increased oxidation of PLIN3 mRNA (PMID 32699268)
- [Acrolein co-treated with methacrylaldehyde co-treated with alpha-pinene co-treated with Ozone] results in increased oxidation of PLK1 mRNA (PMID 32699268)
- [Air Pollutants results in increased abundance of [Acrolein co-treated with methacrylaldehyde co-treated with alpha-pinene co-treated with Ozone]] which results in increased oxidation of PLK1 mRNA (PMID 32699268)
- [Acrolein co-treated with methacrylaldehyde co-treated with Ozone] results in increased oxidation of PLOD1 mRNA (PMID 32845096)
- [Acrolein co-treated with methacrylaldehyde co-treated with alpha-pinene co-treated with Ozone] results in increased oxidation of PLS1 mRNA (PMID 32699268)
- [Air Pollutants results in increased abundance of [Acrolein co-treated with methacrylaldehyde co-treated with alpha-pinene co-treated with Ozone]] which results in increased oxidation of PLS1 mRNA (PMID 32699268)
- [Acrolein co-treated with methacrylaldehyde co-treated with Ozone] results in increased expression of PLXNB1 mRNA (PMID 32845096)
- [Acrolein co-treated with methacrylaldehyde co-treated with alpha-pinene co-treated with Ozone] results in increased oxidation of PLXNB2 mRNA (PMID 32699268)
- [Air Pollutants results in increased abundance of [Acrolein co-treated with methacrylaldehyde co-treated with alpha-pinene co-treated with Ozone]] which results in increased oxidation of PLXNB2 mRNA (PMID 32699268)
- [Acrolein co-treated with methacrylaldehyde co-treated with alpha-pinene co-treated with Ozone] results in decreased expression of PMAIP1 mRNA (PMID 32699268)
- [Air Pollutants results in increased abundance of [Acrolein co-treated with methacrylaldehyde co-treated with alpha-pinene co-treated with Ozone]] which results in decreased expression of PMAIP1 mRNA (PMID 32699268)
- [Acrolein co-treated with methacrylaldehyde co-treated with alpha-pinene co-treated with Ozone] results in increased oxidation of PML mRNA (PMID 32699268)
- [Air Pollutants results in increased abundance of [Acrolein co-treated with methacrylaldehyde co-treated with alpha-pinene co-treated with Ozone]] which results in increased oxidation of PML mRNA (PMID 32699268)
- [Acrolein co-treated with methacrylaldehyde co-treated with alpha-pinene co-treated with Ozone] results in increased expression of PMS1 mRNA (PMID 32699268)
- [Air Pollutants results in increased abundance of [Acrolein co-treated with methacrylaldehyde co-treated with alpha-pinene co-treated with Ozone]] which results in increased expression of PMS1 mRNA (PMID 32699268)
- [Acrolein co-treated with methacrylaldehyde co-treated with alpha-pinene co-treated with Ozone] results in increased oxidation of PMS2 mRNA (PMID 32699268)
- [Air Pollutants results in increased abundance of [Acrolein co-treated with methacrylaldehyde co-treated with alpha-pinene co-treated with Ozone]] which results in increased oxidation of PMS2 mRNA (PMID 32699268)
- [Acrolein co-treated with methacrylaldehyde co-treated with alpha-pinene co-treated with Ozone] results in increased oxidation of PNO1 mRNA (PMID 32699268)
- [Air Pollutants results in increased abundance of [Acrolein co-treated with methacrylaldehyde co-treated with alpha-pinene co-treated with Ozone]] which results in increased oxidation of PNO1 mRNA (PMID 32699268)
- [Acrolein co-treated with methacrylaldehyde co-treated with alpha-pinene co-treated with Ozone] results in decreased expression of PNP mRNA (PMID 32699268)
- [Air Pollutants results in increased abundance of [Acrolein co-treated with methacrylaldehyde co-treated with alpha-pinene co-treated with Ozone]] which results in decreased expression of PNP mRNA (PMID 32699268)
- [Acrolein co-treated with methacrylaldehyde co-treated with alpha-pinene co-treated with Ozone] results in increased expression of POGZ mRNA (PMID 32699268)
- [Acrolein co-treated with methacrylaldehyde co-treated with Ozone] results in increased expression of POGZ mRNA (PMID 32845096)
- [Air Pollutants results in increased abundance of [Acrolein co-treated with methacrylaldehyde co-treated with alpha-pinene co-treated with Ozone]] which results in increased expression of POGZ mRNA (PMID 32699268)
- [Acrolein co-treated with methacrylaldehyde co-treated with alpha-pinene co-treated with Ozone] results in increased expression of and results in increased oxidation of POLE mRNA (PMID 32699268)
- [Acrolein co-treated with methacrylaldehyde co-treated with Ozone] results in increased expression of and results in increased oxidation of POLE mRNA (PMID 32845096)
- [Air Pollutants results in increased abundance of [Acrolein co-treated with methacrylaldehyde co-treated with alpha-pinene co-treated with Ozone]] which results in increased expression of and results in increased oxidation of POLE mRNA (PMID 32699268)
- [Acrolein co-treated with methacrylaldehyde co-treated with alpha-pinene co-treated with Ozone] results in increased oxidation of POLG mRNA (PMID 32699268)
- [Air Pollutants results in increased abundance of [Acrolein co-treated with methacrylaldehyde co-treated with alpha-pinene co-treated with Ozone]] which results in increased oxidation of POLG mRNA (PMID 32699268)
- [Acrolein co-treated with methacrylaldehyde co-treated with alpha-pinene co-treated with Ozone] results in increased oxidation of POLL mRNA (PMID 32699268)
- [Air Pollutants results in increased abundance of [Acrolein co-treated with methacrylaldehyde co-treated with alpha-pinene co-treated with Ozone]] which results in increased oxidation of POLL mRNA (PMID 32699268)
- [Acrolein co-treated with methacrylaldehyde co-treated with alpha-pinene co-treated with Ozone] results in decreased expression of POLM mRNA (PMID 32699268)
